# Subtilisin-like serine protease Pen c 1 (UniProt Q9Y749, HMDBP12347); also called Alkaline serine protease

Organism: Penicillium citrinum
EC: 3.4.21.-
Specific function: Serine protease (PubMed:10103041, PubMed:7763554). Hydrolyzes azocasein (PubMed:10103041). Cleaves peptide bonds of the oxidized insulin B chain preferably at 15-Leu-|-Tyr-16, but also at 4-Gln-|-His-5 and 24-Phe-|-Phe-25, and to a lesser extent at 5-His-|-Leu-6 and 25-Phe-|-Tyr-26. Hydrolyzes amide bonds between amino acids and 7-amino-4-methylcoumarin (AMC) in vitro (PubMed:7763554).
Domains: Peptidase_S8 (PF00082), Inhibitor_I9 (PF05922)

## Associated metabolites
7-Amino-4-methylcoumarin

## Gene Ontology
Biological process: proteolysis
Cellular component: extracellular space
Molecular function: serine-type endopeptidase activity

## References
PMID 10103041, PMID 7763554, PMID 10377244, PMID 9117886